# Broussonin C
KEGG compound C09524

Properties:
* Formula: C20H24O3
* Exact mass: 312.1725
* Mol weight: 312.40

Cross-references:
* CAS: 76045-49-3
* PubChem: 11715
* KNApSAcK: C00000944
* NIKKAJI: J2.770.074H
